Transcription factor: INS (insulin)
Species: Homo sapiens
Database: OmniPath curated transcription factor targets

Targets, with the resources that list them (1):
- STAT1 (signal transducer and activator of transcription 1): KEGG
